Pathway figure: Molecular Glues: Capable Protein-Binding Small Molecules That Can Change Protein–Protein Interactions and Interactomes for the Potential Treatment of Human Cancer and Neurodegenerative Diseases
Paper: Molecular Glues: Capable Protein-Binding Small Molecules That Can Change Protein–Protein Interactions and Interactomes for the Potential Treatment of Human Cancer and Neurodegenerative Diseases. Fengzhi Li, et al. Int J Mol Sci. 2022 Jun;23(11):6206. PMC9181451, F3
Candidate Homo sapiens genes, from OCR of the figure and alias matching: RBM39, RBM23, DCAF15
Candidate Mus musculus genes, from OCR of the figure and alias matching: ci, Br, oh, Rbm39, Dcaf15

Caption: (A) The aryl sulfonamide type MG compounds’ chemical structures; (B) the substrate receptor DCAF15-involved E3 ligase protein complex model. Each compound in (A) was documented to engage the same E3 ligase protein complex (CRL4DCAF15) to polyubiquitinate the compound’s neosubstrates shown in . Then, the polyubiquitinated neosubstrates/protein targets in would be degraded through the ubiquitination proteasome pathway.
